Action of metformin on cancer
Metformin, an Old Drug, Brings a New Era to Cancer Therapy. Huan He, et al. Cancer J. ;21(2):70-74. PMC5588661, F1

Action of metformin on cancer. Two mechanisms are involved. First, in diabetes-associated cancer, metformin systemically ameliorates hyperinsulinemia, hypoglycemia, and hyperlipidemia, which are promoting factors not only for initiation of cancer, but also for progression of cancer. Second, at cellular levels, metformin activates AMPK, an immediate downstream effector of the tumor suppressor LKB1. Metformin inhibits the mTOR pathway through both AMPK-dependent and independent mechanisms. AMPK can also inhibit SREBP-1 by regulating its expression and phosphorylation, leading to down-regulation of FASN and acetyl-CoA carboxylase (ACC). In addition, AMPK directly phosphorylates and inhibits ACC. In summary, metformin suppresses de novo syntheses of fatty acids and protein synthesis in cancer cells.

Text mining of the figure suggests these Homo sapiens genes: TSC2, TSC1, MTOR, FASN, IGF1, IGFBP3
